unm_tk34b (ZFIN:ZDB-GENE-070117-149)
Organism: Danio rerio
Type: Gene Ontology causal activity model

Annotated activities:
- ZDB-GENE-070117-149 acts causally upstream of or within heart contraction [mutant phenotype: PMID 9007249]